Pathway figure: TFPI anti-coagulant and anti-inflammatory activities
Paper: Beyond antibiotics in severe community-acquired pneumonia: the role and rationale for tissue factor pathway inhibition. Pierre-Francois Laterre. Crit Care. 2008;12(Suppl 6):S4-S4. PMC2607114, F1
Automatic matches of the figure's words to Homo sapiens gene names (unchecked): TFPI, TF, CAST, LYN, SRC

Caption: TFPI anti-coagulant and anti-inflammatory activities. TFPI limits the conversion by the TF-FVIIa complex from factor X to Xa and thrombin formation, and thereby reduces proinflammatory intracellular signaling via PAR-1 and PAR-2 receptors. TFPI attaches the LPS-binding protein complex and alters the host responses to bacteria through interaction with TLRs and CD14. hegr-1, human early growth response protein-1; hGADD45, growth arrest and DNA damage inducible gene; hIL-6, human interleukin-6; hIL-8, human interleukin-8; hJunB, oncogene; hNOS, human nitric oxide synthase; JNK, Jun amino-terminal kinase; LPS, lipopolysaccharide; lyn, oncogene homolog, Src; MAPK, mitogen-activated protein kinases; PAK, p21-activated protein kinase; PAR, protease-activated receptor; Pl3 K, phosphatidylinositol-3-kinase; PKC, protein kinase C; PLCb, phospholipase Cβ; SAPK, stress-activated protein kinase; Smad, moderates activity of TGF-β ligands; TF, tissue factor; TFPI, tissue factor pathway inhibitor; TLR, Toll-like receptor; Yes, a tyrosine protein kinase.
